Pathway: 3-phenylpropanoate degradation
Organism: Shigella sonnei (strain Ss046)

Class: Aromatic compound metabolism

Member: 3-phenylpropionate-dihydrodiol/cinnamic acid-dihydrodiol dehydrogenase, gene hcaB (SSON_2623), UniProt Q3YZ12, EC 1.3.1.87
  3-(cis-5,6-dihydroxycyclohexa-1,3-dien-1-yl)propanoate + NAD(+) = 3-(2,3-dihydroxyphenyl)propanoate + NADH + H(+) [RHEA:25062]
  (2E)-3-(cis-5,6-dihydroxycyclohexa-1,3-dien-1-yl)prop-2-enoate + NAD(+) = (2E)-3-(2,3-dihydroxyphenyl)prop-2-enoate + NADH + H(+) [RHEA:25066]
  Function: Converts 3-phenylpropionate-dihydrodiol (PP-dihydrodiol) and cinnamic acid-dihydrodiol (CI-dihydrodiol) into 3-(2,3-dihydroxylphenyl)propanoic acid (DHPP) and 2,3-dihydroxicinnamic acid (DHCI), respectively.
  Evidence for the pathway: by sequence model
Member: 3-phenylpropionate/cinnamic acid dioxygenase ferredoxin subunit, gene hcaC (SSON_2622), UniProt Q3YZ13
  Cofactors: [2Fe-2S] cluster
  Function: Part of the multicomponent 3-phenylpropionate dioxygenase, that converts 3-phenylpropionic acid (PP) and cinnamic acid (CI) into 3-phenylpropionate-dihydrodiol (PP-dihydrodiol) and cinnamic acid-dihydrodiol (CI-dihydrodiol), respectively. This protein seems to be a 2Fe-2S ferredoxin.
  Evidence for the pathway: by sequence model
Member: 3-phenylpropionate/cinnamic acid dioxygenase ferredoxin--NAD(+) reductase component, gene hcaD (SSON_2624), UniProt Q3YZ11, EC 1.18.1.3
  2 reduced [2Fe-2S]-[ferredoxin] + NAD(+) + H(+) = 2 oxidized [2Fe-2S]-[ferredoxin] + NADH [RHEA:16521]
  Cofactors: FAD
  Evidence for the pathway: by sequence model
Member: 3-phenylpropionate/cinnamic acid dioxygenase subunit alpha, gene hcaE (SSON_2620), UniProt Q3YZ15, EC 1.14.12.19
  3-phenylpropanoate + NADH + O2 + H(+) = 3-(cis-5,6-dihydroxycyclohexa-1,3-dien-1-yl)propanoate + NAD(+) [RHEA:20357]
  (E)-cinnamate + NADH + O2 + H(+) = (2E)-3-(cis-5,6-dihydroxycyclohexa-1,3-dien-1-yl)prop-2-enoate + NAD(+) [RHEA:25058]
  Cofactors: Fe cation, [2Fe-2S] cluster
  Function: Part of the multicomponent 3-phenylpropionate dioxygenase. Converts 3-phenylpropionic acid (PP) and cinnamic acid (CI) into 3-phenylpropionate-dihydrodiol (PP-dihydrodiol) and cinnamic acid-dihydrodiol (CI-dihydrodiol), respectively.
  Evidence for the pathway: by sequence model
Member: 3-phenylpropionate/cinnamic acid dioxygenase subunit beta, gene hcaF (SSON_2621), UniProt Q3YZ14, EC 1.14.12.19
  3-phenylpropanoate + NADH + O2 + H(+) = 3-(cis-5,6-dihydroxycyclohexa-1,3-dien-1-yl)propanoate + NAD(+) [RHEA:20357]
  (E)-cinnamate + NADH + O2 + H(+) = (2E)-3-(cis-5,6-dihydroxycyclohexa-1,3-dien-1-yl)prop-2-enoate + NAD(+) [RHEA:25058]
  Evidence for the pathway: by sequence model
Member: 3-(3-hydroxy-phenyl)propionate/3-hydroxycinnamic acid hydroxylase, gene mhpA (SSON_0297), UniProt Q3Z585, EC 1.14.13.127
  3-(3-hydroxyphenyl)propanoate + NADH + O2 + H(+) = 3-(2,3-dihydroxyphenyl)propanoate + NAD(+) + H2O [RHEA:24785]
  (2E)-3-(3-hydroxyphenyl)prop-2-enoate + NADH + O2 + H(+) = (2E)-3-(2,3-dihydroxyphenyl)prop-2-enoate + NAD(+) + H2O [RHEA:27846]
  Cofactors: FAD
  Function: Catalyzes the insertion of one atom of molecular oxygen into position 2 of the phenyl ring of 3-(3-hydroxyphenyl)propionate (3-HPP) and hydroxycinnamic acid (3HCI).
  Evidence for the pathway: by sequence model
Member: 2,3-dihydroxyphenylpropionate/2,3-dihydroxicinnamic acid 1,2-dioxygenase, gene mhpB (SSON_0295), UniProt Q3Z586, EC 1.13.11.16
  3-(2,3-dihydroxyphenyl)propanoate + O2 = (2Z,4E)-2-hydroxy-6-oxonona-2,4-dienedioate + H(+) [RHEA:23840]
  (2E)-3-(2,3-dihydroxyphenyl)prop-2-enoate + O2 = (2Z,4E,7E)-2-hydroxy-6-oxonona-2,4,7-trienedioate + H(+) [RHEA:25054]
  Cofactors: Fe(2+)
  Function: Catalyzes the non-heme iron(II)-dependent oxidative cleavage of 2,3-dihydroxyphenylpropionic acid and 2,3-dihydroxicinnamic acid into 2-hydroxy-6-ketononadienedioate and 2-hydroxy-6-ketononatrienedioate, respectively.
  Evidence for the pathway: by sequence model
Member: 2-keto-4-pentenoate hydratase, gene mhpD (SSON_0329), UniProt Q3Z556, EC 4.2.1.80
  (S)-4-hydroxy-2-oxopentanoate = (2Z)-2-hydroxypenta-2,4-dienoate + H2O [RHEA:22580]
  Cofactors: a divalent metal cation
  Function: Catalyzes the conversion of 2-hydroxypentadienoic acid (enolic form of 2-oxopent-4-enoate) to 4-hydroxy-2-ketopentanoic acid.
  Evidence for the pathway: by sequence model
Member: 4-hydroxy-2-oxovalerate aldolase, gene mhpE (SSON_0331), UniProt Q3Z554, EC 4.1.3.39
  (S)-4-hydroxy-2-oxopentanoate = acetaldehyde + pyruvate [RHEA:22624]
  Evidence for the pathway: by sequence model
Member: Acetaldehyde dehydrogenase, gene mhpF (SSON_0330), UniProt Q3Z555, EC 1.2.1.10
  acetaldehyde + NAD(+) + CoA = acetyl-CoA + NADH + H(+) [RHEA:23288]
  Evidence for the pathway: by sequence model
